Text mining of the figure suggests these Homo sapiens genes: PDK2, PDK1, CCND1

Caption: Schematic of the above-mentioned findings. WAVE3 influences cell survival, invasion, migration and the cell cycle of pancreatic cancer cell lines (PANC-1 and CFPAC-1) via the AKT pathway. Furthermore, WAVE3 affects PDK2 to affect the phosphorylation of AKT at Ser473. PDK2, pyruvate dehydrogenase kinase isoform 2; WAVE3, Wiskott-Aldrich syndrome protein family verprolin-homologous protein 3.
Paper: WAVE3 promotes proliferation, migration and invasion via the AKT pathway in pancreatic cancer. Shaobin Huang, et al. Int J Oncol. 2018 Aug;53(2):672-684. PMC6017243, F9
Pathway figure: The above-mentioned findings
